MNXR207292: reaction in the MetaNetX namespace

Reaction: hydrogencarbonate (MNXM1094693) [side 1] + 2,4-dinitrophenyl-S-glutathione (MNXM1101886) [side 1] + prostaglandin I2(1-) (MNXM1560735) [side 2] = hydrogencarbonate (MNXM1094693) [side 2] + 2,4-dinitrophenyl-S-glutathione (MNXM1101886) [side 2] + prostaglandin I2(1-) (MNXM1560735) [side 1]
Mass and charge balanced. Transport between compartments.

The same reaction in each source database:
- VMH r2306: Bicarbonate [cytosol] + prostaglandin I2(1-) [extracellular] + 1-(S-Glutathionyl)-2,4-Dinitrobenzene [cytosol] => Bicarbonate [extracellular] + prostaglandin I2(1-) [cytosol] + 1-(S-Glutathionyl)-2,4-Dinitrobenzene [extracellular]
